# SLC6A8+GAD1
Organism: Homo sapiens

Receptors in cell-cell communication lists:
GABBR1 (Gamma-aminobutyric acid type B receptor subunit 1): listed by CellChatDB v2; GABA-B signalling; non-protein signaling; PMID 32871173, 30541966
GABBR2 (Gamma-aminobutyric acid type B receptor subunit 2): listed by CellChatDB v2; GABA-B signalling; non-protein signaling; PMID 32871173, 30541966
GABRA1+GABRB2: listed by CellChatDB v2; GABA-A signalling; non-protein signaling; PMID 34417930, 23038269
GABRA1+GABRB2+GABRD: listed by CellChatDB v2; GABA-A signalling; non-protein signaling; PMID 34417930, 23038269
GABRA1+GABRB2+GABRG2: listed by CellChatDB v2; GABA-A signalling; non-protein signaling; PMID 34417930, 23038269
GABRA1+GABRB3: listed by CellChatDB v2; GABA-A signalling; non-protein signaling; PMID 34417930, 23038269
GABRA1+GABRB3+GABRG2: listed by CellChatDB v2; GABA-A signalling; non-protein signaling; PMID 34417930, 23038269
GABRA2+GABRB3+GABRG2: listed by CellChatDB v2; GABA-A signalling; non-protein signaling; PMID 34417930, 23038269
GABRA3+GABRB3+GABRE: listed by CellChatDB v2; GABA-A signalling; non-protein signaling; PMID 34417930, 23038269
GABRA3+GABRB3+GABRG2: listed by CellChatDB v2; GABA-A signalling; non-protein signaling; PMID 34417930, 23038269
GABRA3+GABRB3+GABRQ: listed by CellChatDB v2; GABA-A signalling; non-protein signaling; PMID 34417930, 23038269
GABRA4+GABRB2+GABRD: listed by CellChatDB v2; GABA-A signalling; non-protein signaling; PMID 34417930, 23038269
GABRA4+GABRB3+GABRD: listed by CellChatDB v2; GABA-A signalling; non-protein signaling; PMID 34417930, 23038269
GABRA4+GABRB3+GABRG2: listed by CellChatDB v2; GABA-A signalling; non-protein signaling; PMID 34417930, 23038269
GABRA5+GABRB3+GABRG2: listed by CellChatDB v2; GABA-A signalling; non-protein signaling; PMID 34417930, 23038269
GABRA6+GABRB3+GABRD: listed by CellChatDB v2; GABA-A signalling; non-protein signaling; PMID 34417930, 23038269
GABRA6+GABRB3+GABRG2: listed by CellChatDB v2; GABA-A signalling; non-protein signaling; PMID 34417930, 23038269